Regulator: N-[3-[[5-Cyclopropyl-2-(4-morpholin-4-ylanilino)pyrimidin-4-yl]amino]propyl]cyclobutanecarboxamide
Type: chemical
Organism: Homo sapiens
Identifier: CID:44465558

Targets:
N-[3-[[5-Cyclopropyl-2-(4-morpholin-4-ylanilino)pyrimidin-4-yl]amino]propyl]cyclobutanecarboxamide (chemical) down-regulates the activity of TBK1 by chemical activation. PMID 23099093